RHEA:59224: hydropyrene synthase

Enzyme classification: EC 4.2.3.201, hydropyrene synthase
Equation: (2E,6E,10E)-geranylgeranyl diphosphate = hydropyrene + diphosphate
Participants:
- (2E,6E,10E)-geranylgeranyl diphosphate [2-trans,6-trans,10-trans-geranylgeranyl diphosphate(3−)]: CHEBI:58756; formula C20H33O7P2, charge -3; SMILES CC(C)=CCC/C(C)=C/CC/C(C)=C/CC/C(C)=C/COP(=O)([O-])OP(=O)([O-])[O-]
- hydropyrene: CHEBI:142541; formula C20H32, charge 0; SMILES C=C1C[C@@]2(C)CCC[C@@]3(C)CC[C@@H]4[C@H]([C@@H]32)[C@H]1CC[C@H]4C
- diphosphate [diphosphate(3−)]: CHEBI:33019; formula HO7P2, charge -3; SMILES O=P([O-])([O-])OP(=O)([O-])O
Reaction SMILES (left to right): CC(C)=CCC/C(C)=C/CC/C(C)=C/CC/C(C)=C/COP(=O)([O-])OP(=O)([O-])[O-]>>[H][C@]12[C@@]3(C)CCC[C@]1(C)CC(=C)[C@]1([H])CC[C@@H](C)[C@]([H])(CC3)[C@]21[H].O=P([O-])([O-])OP(=O)([O-])O
Status: approved, chemically balanced.
Cross-references: MetaCyc RXN-20046; KEGG R12363

Enzymes curated in Swiss-Prot (1 proteins, 1 organisms):
- Streptomyces clavuligerus: SCLAV_p0765, Hydropyrene synthase (D5SK09; physiological direction left-to-right; experimental; PMID:25605043, PMID:28696553)

Literature: PMID:28696553
